Rufy3 (RUN and FYVE domain containing 3)
Mus musculus, PhosphoSitePlus regulatory sites

Protein type: Cell development/differentiation
UniProt: Q9D394

Modified sites with a known effect (1):
- S34 phosphorylation: YLCKFRVsMDGEWLC | function: protein stabilization; enzymatic activity, inhibited; activity, inhibited | process: cytoskeletal reorganization | note: protects axons from degeneration, inhibits activity of itself and of DEVDase | PMID 31221560
